Relations of Homo sapiens PRH2 in PhosphoSitePlus, through Pathway Commons

PRH2 has its phosphorylation controlled by MAP4K2 [PMID 10684652, 10858503, 11042132, 15693058].